Possible Homo sapiens genes, matched automatically to the figure's text: AIRE, ATP6AP1, DHX9

Caption: Putative biosynthetic pathway for s in potato and tomato. The thick solid arrow indicates the reaction step characterized in this work. Thin solid arrows indicate the reaction steps reported by . White arrows represent multiple reaction stages.
Paper: A Dioxygenase Catalyzes Steroid 16α-Hydroxylation in Steroidal Glycoalkaloid Biosynthesis. Masaru Nakayasu, et al. Plant Physiol. 2017 Sep;175(1):120-133. PMC5580751, F1
Pathway figure: Putative biosynthetic pathway for s in potato and tomato
